MNXR175359: destabilase

Reaction: glutamic acid residue + NH4(+) = H(+) + L-glutamine residue + H2O
Mass and charge balanced.
Compounds:
- glutamic acid residue (MNXM156391; chebi:32483), C5H7NO3*2, charge 0, SMILES [*]NC(CCC(=O)O)C([*])=O
- NH4(+) (MNXM729302; chebi:28938), H4N, charge 1, SMILES [H][N+]([H])([H])[H]
- H(+) (MNXM1; mnx:PROTON), H, charge 1, SMILES [H+]
- L-glutamine residue (MNXM729170; chebi:30011), C5H8N2O2*2, charge 0, SMILES [*]N[C@@H](CCC(N)=O)C([*])=O
- H2O (WATER; mnx:WATER), H2O, charge 0, SMILES [H]O[H]
EC numbers: 3.5.1.44 (protein-glutamine glutaminase)

The same reaction in each source database:
- ModelSEED rxn19291 (destabilase; CHEBDEAMID-RXN.c; glutaminyl-peptide glutaminase; peptidoglutaminase II; peptidylglutaminase II; protein-L-glutamine amidohydrolase; protein-glutamine glutaminase): H2O + Protein-L-glutamine = NH3 + Protein-Glutamates
